MNXR166398: sterol 14alpha-demethylase

Reaction: 3 reduced [NADPH--hemoprotein reductase] + 3 O2 + lanosterol = 3 oxidized [NADPH--hemoprotein reductase] + formate + 4,4-dimethyl-5alpha-cholesta-8,14,24-trien-3beta-ol + 4 H2O
Not balanced or not checked.
Compounds:
- reduced [NADPH--hemoprotein reductase] (MNXM1090405; rheaG:11964)
- O2 (MNXM735438; chebi:15379), O2, charge 0, SMILES O=O
- lanosterol (MNXM736942; chebi:16521), C30H50O, charge 0, SMILES CC(C)=CCC[C@@H](C)[C@H]1CC[C@@]2(C)C3=C(CC[C@]12C)[C@@]1(C)CC[C@H](O)C(C)(C)[C@@H]1CC3
- oxidized [NADPH--hemoprotein reductase] (MNXM1090406; rheaG:11965)
- formate (MNXM39; chebi:15740), CHO2, charge -1, SMILES [H]C(=O)[O-]
- 4,4-dimethyl-5alpha-cholesta-8,14,24-trien-3beta-ol (MNXM726167; chebi:17813), C29H46O, charge 0, SMILES CC(C)=CCC[C@@H](C)[C@H]1CC=C2C3=C(CC[C@@]21C)[C@@]1(C)CC[C@H](O)C(C)(C)[C@@H]1CC3
- H2O (WATER; mnx:WATER), H2O, charge 0, SMILES [H]O[H]
EC numbers: 1.14.14.154 (sterol 14alpha-demethylase)

The same reaction in each source database:
- Rhea 25286: lanosterol + 3 reduced [NADPH--hemoprotein reductase] + 3 O2 = 4,4-dimethyl-5alpha-cholesta-8,14,24-trien-3beta-ol + formate + 3 oxidized [NADPH--hemoprotein reductase] + 4 H2O + 4 H(+)
